Pathway figure: Block diagram of amino acid metabolism of T
Paper: Functional analysis of gapped microbial genomes: Amino acid metabolism of Thiobacillus ferrooxidans. Evgeni Selkov, et al. Proc Natl Acad Sci U S A. 2000 Mar 28;97(7):3509-3514. PMC16270, F1
Possible Homo sapiens genes, matched automatically to the figure's text: FAU, TSPAN12

Caption: Block diagram of amino acid metabolism of T. ferrooxidans. Numbers on top of each pathway box are: total number of related ORFs in the T. ferrooxidans genome/number of steps in the pathway/number of currently missing ORFs. Yellow boxes represent metabolic blocks with one or more missing ORFs. Green boxes represent metabolic blocks with all required ORFs present. Each box, displayed at the IG Internet site, can be selected to show detailed data.
